A biochemical reaction

Equation
Cyclohexanone + NADH + H+ <=> Cyclohexanol + NAD+

Compounds
- NAD+ (C00003, C21H28N7O14P2)
- NADH (C00004, C21H29N7O14P2)
- H+ (C00080, H)
- Cyclohexanone (C00414, C6H10O)
- Cyclohexanol (C00854, C6H12O)

Substrate-product pairs
- NAD+ / NADH (RC00001)
- Cyclohexanone / Cyclohexanol (RC00144)

Pathways
- Caprolactam degradation (map00930)
- Microbial metabolism in diverse environments (map01120)
- Degradation of aromatic compounds (map01220)

This reaction is cyclohexanol:NAD+ oxidoreductase.
KEGG reaction R02229

Enzymes
- cyclopentanol dehydrogenase (EC 1.1.1.163)
- cyclohexanol dehydrogenase (EC 1.1.1.245)

Orthologs
- cyclopentanol dehydrogenase (cpnA, K17754)
- cyclohexanol dehydrogenase (chnA, K19960)

Cross-references
- RHEA: 10047
